Molecular signaling pathways and epigenetic mechanisms of BPA-induced breast cancerBPA promotes breast cancer through integrated signaling and epigenetic axes
Bisphenol A and breast cancer: Can mechanistic plausibility be reconciled with epidemiological inconsistency?. Ying Liu, et al. iScience. 2026 Apr 17;29(4). PMC13090692, F2

Molecular signaling pathways and epigenetic mechanisms of BPA-induced breast cancerBPA promotes breast cancer through integrated signaling and epigenetic axes. In the extracellular space and cytoplasm, BPA activates GPER, EGFR, and the voltage-gated potassium channel Kv3.4, triggering an ERK1/2/ERK2 cascade that drives cytoskeletal reorganization and migration. BPA also inhibits miR-381-3p to upregulate PTTG1, promoting the G1/S cell cycle transition. Within the nucleus, the ERK1/2/ERRγ axis induces metabolic reprogramming. Long-term effects are maintained via epigenetic reprogramming: BPA-bound ERα recruits EZH2 to increase repressive H3K27me3 marks and induces DNMTs to suppress the TET2 promoter, leading to reduced global DNA hydroxymethylation (5-hmC)

Text mining of the figure suggests these Homo sapiens genes: EGFR, SRC, PTTG1, CLOCK, EZH2, TET2
